Regulog: Dnr - Shewanellaceae
Species: Shewanellaceae
Database: RegPrecise 3
Biological process: Denitrification
Effector: Nitric oxide
Regulator family: CRP
Regulator type: Transcription factor
Regulation mode: activator
Genomes: Shewanella denitrificans OS217 (10 genes); Shewanella loihica PV-4 (11 genes); Shewanella amazonensis SB2B (5 genes)
Most common sites: TATTGATCTAAGTCACTA, ACTTGATCTAGGTCAATT, ACTTGACCAAAGTCAATT, ATTTGATCTCAGTCACGT, AGTTGACTTCCATCAATT

Regulated gene orthologs, most conserved first:
- nirK (Copper-containing nitrite reductase (EC 1.7.2.1)): 3 of 3 genomes (Sden_3482, Shew_3335, Sama_2681)
- Sden_3481 (hypothetical protein): 3 of 3 genomes (Sden_3481, Shew_3334, Sama_2682)
- sco (Putative copper metallochaperone, Sco1/SenC/PrrC family): 3 of 3 genomes (Sden_3480, Shew_3333, Sama_2683)
- cox (Copper metallochaperone, bacterial analog of Cox17 protein): 3 of 3 genomes (Sden_3479, Shew_3332, Sama_2684)
- nosR (Nitrous oxide reductase maturation protein NosR): 2 of 3 genomes (Sden_2220, Shew_3399)
- nosZ (Nitrous-oxide reductase (EC 1.7.99.6)): 2 of 3 genomes (Sden_2219, Shew_3400)
- nosD (Nitrous oxide reductase maturation protein NosD): 2 of 3 genomes (Sden_2218, Shew_3401)
- nosF (Nitrous oxide reductase maturation protein NosF (ATPase)): 2 of 3 genomes (Sden_2217, Shew_3402)
- nosY (Nitrous oxide reductase maturation transmembrane protein NosY): 2 of 3 genomes (Sden_2216, Shew_3403)
- nosL (Nitrous oxide reductase maturation protein, outer-membrane lipoprotein NosL): 2 of 3 genomes (Sden_2215, Shew_3404)
- Dnr (Nitric oxide -responding transcriptional regulator Dnr (Crp/Fnr family)): 2 of 3 genomes (Shew_3331, Sama_2685)
